Epidihydrocholesterin
KEGG compound C12978
Also called: Epicholestanol; 5alpha-Cholestan-3alpha-ol

Properties
Formula: C27H48O
Exact mass: 388.3705
Mol weight: 388.67

Classification
Lipids > ST  Sterol lipids > ST01 Sterols > ST0101 Cholesterol and derivatives

Comment
Same as: D01527

Cross-references
CAS: 516-95-0
PubChem: 583367
ChEBI: 31542
LIPIDMAPS: LMST01010098
NIKKAJI: J14.274C
